Relations of Homo sapiens TNXA in Comparative Toxicogenomics Database, through Pathway Commons

TNXA is affected by 2-palmitoylglycerol [PMID 37199045]; all-trans-retinoic acid [PMID 17045167]; aristolochic acid A [PMID 33212167]; paracetamol [PMID 29067470].